Relations between molecules in a Homo sapiens pathway from INOH.
These relations were computed from reaction records, so a cited paper may support only one of the underlying steps. Where INOH names a whole class, such as kinases, every member is listed, tested or not.

D-Fructose 6-phosphate is consumed under control of PFKL, PFKM, PFKP.
D-Fructose 1,6-bisphosphate is consumed under control of FBP1, FBP2.
Each of Phosphoenol-pyruvic acid, ADP is consumed under control of PKLR, PKM.
D-glucopyranose is consumed under control of GCK [PMID 8325892]; HK1 [PMID 1637300]; HK2 [PMID 2177945, 21177945]; HK3 [PMID 21072205].
D-glucopyranose 6-phosphate is consumed under control of G6PC1 [PMID 8211187].
D-Fructose 6-phosphate is used to produce D-Fructose 1,6-bisphosphate.
D-Fructose 1,6-bisphosphate is used to produce D-Fructose 6-phosphate.
Each of Phosphoenol-pyruvic acid, ADP is used to produce ATP, Pyruvic acid.
D-glucopyranose is used to produce D-glucopyranose 6-phosphate.
D-glucopyranose 6-phosphate is used to produce D-glucopyranose.
Each of FBP1, FBP2 controls production of D-Fructose 6-phosphate.
G6PC1 controls production of D-glucopyranose [PMID 8211187, 8407995, 9497333, 10078553, 11297555, 12370122 and 3 more].
GCK controls production of D-glucopyranose 6-phosphate [PMID 8325892].
HK1 controls production of D-glucopyranose 6-phosphate [PMID 1637300].
HK2 controls production of D-glucopyranose 6-phosphate [PMID 2177945, 21177945].
HK3 controls production of D-glucopyranose 6-phosphate [PMID 21072205].
Each of PFKL, PFKM, PFKP controls production of D-Fructose 1,6-bisphosphate.
Each of PKLR, PKM controls production of ATP, Pyruvic acid.
Phosphoenol-pyruvic acid reacts with ADP.

Genes (12): FBP1, FBP2, G6PC1, GCK, HK1, HK2, HK3, PFKL, PFKM, PFKP, PKLR, PKM
Small molecules (8): ADP; ATP; D-Fructose 1,6-bisphosphate; D-Fructose 6-phosphate; D-glucopyranose; D-glucopyranose 6-phosphate; Phosphoenol-pyruvic acid; Pyruvic acid

Pathway: Glycolysis and Gluconeogenesis ( Glycolysis and Gluconeogenesis )